Organism: Homo sapiens
Source: DIANA-TarBase

Experimentally supported targets (72):
RAB2B MED13 RRN3 RBM26 CARMIL1 MFAP1 AP1G1 BRWD1 USP9X CCDC6 MORC3 C6orf120 YWHAG LATS1 PPP1R12B ARID4B DCDC2 TUT7 PURB UBE2E2 TMEM170A PAX5 USP42 TGIF2 YTHDF3
SCD RAB3GAP2 UBQLN2 ZCCHC2 RBM8A UBE2V2 RAP2B PDK1 EIF4E PCM1 ETFBKMT MRPS18C MEF2C GJA3 FOXN2 B4GALT6 ERO1A RAB14 SH3RF3 CHD9 STK4 HELLS PSMD14 KYAT3 ENDOD1
MARK3 YY1 LCOR HNRNPA0 SH2B3 MAPK14 MIDN KLHL6 DCAF6 BRWD3 PFN2 NUFIP2 NCOA3 PKN2 MCOLN2 TMPO DGKH PIK3C2A ZNF430 HERPUD1 CRTC3 APAF1

microRNA: hsa-miR-3607-3p
